PKM2 acetylation by EP300 and deacetylation by SIRT6 leading to conversion into a protein kinase (Human)
GO-CAM causal activity model. Organism: Homo sapiens.
Gene products: EP300, PKM, RAN, SIRT6, STAT3, XPO4

Activities in causal order:
1. protein-lysine-acetyltransferase activity, enabled by EP300 [direct assay: PMID 24120661]
   input: PKM [PMID 24120661]
   occurs in: cytoplasm [PMID 12929931]
   part of: positive regulation of protein import into nucleus [PMID 24120661]
   directly negatively regulates (-) step 8 (PKM pyruvate kinase activity) [direct assay: PMID 24120661]
   directly positively regulates (+) step 4 (PKM histone H3T11 kinase activity) [direct assay: PMID 22901803]; step 3 (PKM protein tyrosine kinase activity) [direct assay: PMID 24120661]
2. NAD-dependent protein lysine deacetylase activity, enabled by SIRT6 [direct assay: PMID 26787900]
   input: PKM [PMID 26787900]
   occurs in: nucleus [PMID 29555651]
   part of: positive regulation of protein export from nucleus [PMID 26787900]
   directly negatively regulates (-) step 4 (PKM histone H3T11 kinase activity) [direct assay: PMID 26787900]; step 3 (PKM protein tyrosine kinase activity) [direct assay: PMID 26787900]
   directly positively regulates (+) step 8 (PKM pyruvate kinase activity) [direct assay: PMID 26787900]
3. protein tyrosine kinase activity, enabled by PKM [direct assay: PMID 24120661]
   input: STAT3 [PMID 24120661]
   occurs in: nucleus [PMID 24120661]
   part of: positive regulation of transcription by RNA polymerase II [PMID 24120661]
4. histone H3T11 kinase activity, enabled by PKM [direct assay: PMID 22901803]
   occurs in: nucleus [PMID 22901803]
   part of: positive regulation of transcription by RNA polymerase II [PMID 22901803]
5. G protein activity, enabled by RAN [direct assay: PMID 11336674]
   input: XPO4 [PMID 10944119]
   occurs in: nucleus [PMID 9822603]
   part of: protein export from nucleus [PMID 10944119]
   directly positively regulates (+) step 6 (XPO4 small GTPase binding) [direct assay: PMID 10944119]
6. small GTPase binding, enabled by XPO4 [direct assay: PMID 10944119]
   input: RAN [PMID 10944119]
   occurs in: nucleus [PMID 10944119]
   part of: protein export from nucleus [PMID 10944119]
   directly positively regulates (+) step 7 (XPO4 nuclear export signal receptor activity) [direct assay: PMID 10944119]
7. nuclear export signal receptor activity, enabled by XPO4 [direct assay: PMID 26787900]
   input: PKM [PMID 26787900]
   occurs in: nucleus [PMID 10944119]
   part of: protein export from nucleus [PMID 26787900]
   is causally upstream of, positive effect (+) step 8 (PKM pyruvate kinase activity) [direct assay: PMID 26787900]
8. pyruvate kinase activity, enabled by PKM [direct assay: PMID 20847263, PMID 22056988]
   occurs in: cytoplasm [PMID 22056988]
   part of: glycolytic process [PMID 20847263]